Pathway: chondroitin sulfate biosynthesis
Organism: Pan troglodytes (Chimpanzee)

Class: Glycan metabolism

Member: Xylosyltransferase 1, gene XYLT1, UniProt Q5QQ57, EC 2.4.2.26
  L-seryl-[protein] + UDP-alpha-D-xylose = 3-O-(beta-D-xylosyl)-L-seryl-[protein] + UDP + H(+) [RHEA:50192]
  Cofactors: a divalent metal cation
  Location: Golgi apparatus membrane; Single-pass type II membrane protein
  Evidence for the pathway: by similarity
Member: Xylosyltransferase 2, gene XYLT2, UniProt Q5QQ51, EC 2.4.2.26
  L-seryl-[protein] + UDP-alpha-D-xylose = 3-O-(beta-D-xylosyl)-L-seryl-[protein] + UDP + H(+) [RHEA:50192]
  Cofactors: Mg(2+), Mn(2+)
  Location: Golgi apparatus membrane; Single-pass type II membrane protein. Secreted
  Function: Catalyzes the first step in the biosynthesis of chondroitin sulfate, heparan sulfate and dermatan sulfate proteoglycans, such as DCN (By similarity). Transfers D-xylose from UDP-D-xylose to specific serine residues of the core protein (By similarity).
  Evidence for the pathway: by similarity
